Caption: Mechanism of anti-angiogenic therapy by targeting VEGF signaling pathway
Paper: Recent advances of nanotechnology-based tumor vessel-targeting strategies. Dongjie Zhu, et al. J Nanobiotechnology. 2021;19:435. PMC8686559, F4
Pathway figure: Recent advances of nanotechnology-based tumor vessel-targeting strategies
